MNXR195368: phytoene desaturase (neurosporene-forming)

Reaction: hydrogen(.) + phytofluene = all-trans-phytoene
Not balanced or not checked.
Compounds:
- hydrogen(.) (MNXM1108019; chebi:29235), H, charge 0, SMILES [H]
- phytofluene (MNXM732445; chebi:26120), C40H62, charge 0, SMILES CC(C)=CCCC(C)=CCCC(C)=CC=CC(C)=CC=CC=C(C)CCC=C(C)CCC=C(C)CCC=C(C)C
- all-trans-phytoene (MNXM1370263; chebi:8191), C40H64, charge 0, SMILES CC(C)=CCC/C(C)=C/CC/C(C)=C/CC/C(C)=C/C=C/C=C(\C)CC/C=C(\C)CC/C=C(\C)CCC=C(C)C
EC numbers: 1.3.99.28 (phytoene desaturase (neurosporene-forming))

The same reaction in each source database:
- SABIO-RK 4437: Phytoene = Hydrogen + Phytofluene
